L-histidine biosynthesis in Methylobacterium radiotolerans (strain ATCC 27329 / DSM 1819 / JCM 2831 / NBRC 15690 / NCIMB 10815 / 0-1)

Class: Amino-acid biosynthesis

Sub-pathway: L-histidine from 5-phospho-alpha-D-ribose 1-diphosphate
Step 2 of 9: Phosphoribosyl-ATP pyrophosphatase, gene hisE (Mrad2831_1011), UniProt B1M0Q0, EC 3.6.1.31
  1-(5-phospho-beta-D-ribosyl)-ATP + H2O = 1-(5-phospho-beta-D-ribosyl)-5'-AMP + diphosphate + H(+) [RHEA:22828]
  Location: Cytoplasm
  Evidence for the pathway: by sequence model
Step 5 of 9: Imidazole glycerol phosphate synthase subunit HisF, gene hisF (Mrad2831_0471), UniProt B1LUA2, EC 4.3.2.10
  5-[(5-phospho-1-deoxy-D-ribulos-1-ylimino)methylamino]-1-(5-phospho-beta-D-ribosyl)imidazole-4-carboxamide + L-glutamine = D-erythro-1-(imidazol-4-yl)glycerol 3-phosphate + 5-amino-1-(5-phospho-beta-D-ribosyl)imidazole-4-carboxamide + L-glutamate + H(+) [RHEA:24793]
  Location: Cytoplasm
  Evidence for the pathway: by sequence model
Step 6 of 9: Imidazoleglycerol-phosphate dehydratase, gene hisB (Mrad2831_0467), UniProt B1LU98, EC 4.2.1.19
  D-erythro-1-(imidazol-4-yl)glycerol 3-phosphate = 3-(imidazol-4-yl)-2-oxopropyl phosphate + H2O [RHEA:11040]
  Location: Cytoplasm
  Evidence for the pathway: by sequence model
